MNXR196984: long-chain alkane monooxygenase

Reaction: FMNH2 + a long-chain alkane + O2 = FMN + a long-chain fatty alcohol + H2O
Not balanced or not checked.
Compounds:
- FMNH2 (MNXM1107623; chebi:57618), C17H21N4O9P, charge -2, SMILES CC1=C(C)C=C2C(=C1)NC1=C(NC(=O)NC1=O)N2C[C@H](O)[C@H](O)[C@H](O)COP(=O)([O-])[O-]
- a long-chain alkane (named as in the source reaction)
- O2 (MNXM735438; chebi:15379), O2, charge 0, SMILES O=O
- FMN (MNXM1364147; chebi:17621), C17H21N4O9P, charge 0, SMILES CC1=C(C)C=C2C(=C1)N=C1C(=O)NC(=O)N=C1N2C[C@H](O)[C@H](O)[C@H](O)COP(=O)(O)O
- a long-chain fatty alcohol (MNXM731259; metacycM:Long-chain-alcohols), C13H27O*, charge 0, SMILES [*]CCCCCCCCCCCCCO
- H2O (WATER; mnx:WATER), H2O, charge 0, SMILES [H]O[H]
EC numbers: 1.14.14.28 (long-chain alkane monooxygenase)

The same reaction in each source database:
- ModelSEED rxn48419: O2 + FMNH2 + Long-Chain-Alkanes = H2O + FMN + Long-chain-alcohols
